EC 1.2.1.67: vanillin dehydrogenase (BRENDA) (part 1 of 2)
Reaction: Vanillin + NAD+ + H2O = vanillate + NADH + H+
Class: Oxidoreductases > Acting on the aldehyde or oxo group of donors > With NAD+ or NADP+ as acceptor
Synonyms: ALDH, VDH, vanillin dehydrogenase, LigV, DesV, ro02986, aromatic aldehyde dehydrogenase, SLG_07060, VN dehydrogenase, SLG_28320, DesV-like ALDH, SN dehydrogenase, syringaldehyde dehydrogenase, YfmT, Cd36-03230p, CD36-03230, VDH1
KEGG pathways: Aminobenzoate degradation; Biosynthesis of secondary metabolites; Microbial metabolism in diverse environments; Phenylpropanoid biosynthesis
MetaCyc pathways: 4-coumarate degradation (aerobic); 4-coumarate degradation (anaerobic); 4-hydroxybenzoate biosynthesis I (eukaryotes); 4-hydroxybenzoate biosynthesis IV (plants); 4-hydroxymandelate degradation; 4-methylphenol degradation to protocatechuate; D-phenylglycine degradation; benzoate biosynthesis II (CoA-independent, non-beta-oxidative); benzoate biosynthesis III (CoA-dependent, non-beta-oxidative); ferulate and sinapate biosynthesis; mandelate degradation I; pinoresinol degradation; salicin biosynthesis; salicortin biosynthesis; toluene degradation to benzoate; trans-caffeate degradation (aerobic); vanillin and vanillate degradation I; vanillin and vanillate degradation II
BRENDA pathways: 4-hydroxymandelate degradation; aerobic toluene degradation

Protein in Sphingobium sp. SYK-6: SLG_28320 (G2IKV5), G2IMC6 [Kamimura 2017]
Natural substrates and products in Sphingobium sp. SYK-6: syringaldehyde + NAD+ + H2O -> syringate + NADH + H+ (from syringyl lignin degradation of hardwood) [Kamimura 2017]; syringaldehyde + NAD+ + H2O -> syringate + NADH + H+ (very low activity, from syringyl lignin degradation of hardwood) [Kamimura 2017]; vanillin + NAD+ + H2O -> vanillate + NADH + 2 H+ (from guaiacol lignin degradation of softwood) [Kamimura 2017]
Substrates and products in Sphingobium sp. SYK-6: 3-hydroxybenzaldehyde + NAD+ + H2O -> 3-hydroxybenzoate + NADH + 2 H+ [Kamimura 2017]; 4-hydroxybenzaldehyde + NAD+ + H2O -> 4-hydroxybenzoate + NADH + 2 H+ [Kamimura 2017]; benzaldehyde + NAD+ + H2O -> benzoate + NADH + 2 H+ [Kamimura 2017]; coniferyl aldehyde + NAD+ + H2O -> ferulic acid + NADH + 2 H+ [Kamimura 2017]; m-anisaldehyde + NAD+ + H2O -> m-anisate + NADH + 2 H+ [Kamimura 2017]; enzyme DesV shows a broad range of activity against benzaldehyde derivatives, substrate specificity, overview [Kamimura 2017]; enzyme LigV shows a broad range of activity against benzaldehyde derivatives, substrate specificity, overview [Kamimura 2017]; protocatechualdehyde + NAD+ + H2O -> protocatechuate + NADH + 2 H+ [Kamimura 2017]; salicylaldehyde + NAD+ + H2O -> salicylate + NADH + 2 H+ [Kamimura 2017]; syringaldehyde + NAD+ + H2O -> syringate + NADH + H+ (very low activity) [Kamimura 2017]; syringaldehyde + NAD+ + H2O -> syringate + NADH + H+ (high activity) [Kamimura 2017]; syringaldehyde + NADP+ + H2O -> syringate + NADPH + H+ (high activity) [Kamimura 2017]; vanillin + NAD+ + H2O -> vanillate + NADH + 2 H+ [Kamimura 2017]; vanillin + NAD+ + H2O -> vanillate + NADH + 2 H+ (best substrate) [Kamimura 2017]; veratraldehyde + NAD+ + H2O -> veratrate + NADH + H+ [Kamimura 2017]
Cofactors in Sphingobium sp. SYK-6: DesV can oxidize SN in the presence of either NAD+ or NADP+;, but the specific activity is 7.3fold higher with NAD+ compared to NADP+ [Kamimura 2017]; LigV specifically requires NAD+, no activity with NADP+ [Kamimura 2017]; NAD+ [Kamimura 2017]; NADP+ [Kamimura 2017]
KM in Sphingobium sp. SYK-6: 0.00034 mM for Vanillin (recombinant enzyme, pH 7.0, 30°C) [Kamimura 2017]; 0.00047 mM for Vanillin (recombinant enzyme, pH 7.0, 30°C) [Kamimura 2017]; 0.00048 mM for syringaldehyde (recombinant enzyme, pH 7.0, 30°C) [Kamimura 2017]; 0.412 mM for syringaldehyde (recombinant enzyme, pH 7.0, 30°C) [Kamimura 2017]
kcat in Sphingobium sp. SYK-6: 0.59 s-1 for syringaldehyde (recombinant enzyme, pH 7.0, 30°C) [Kamimura 2017]; 0.79 s-1 for Vanillin (recombinant enzyme, pH 7.0, 30°C) [Kamimura 2017]; 0.99 s-1 for syringaldehyde (recombinant enzyme, pH 7.0, 30°C) [Kamimura 2017]; 3.03 s-1 for Vanillin (recombinant enzyme, pH 7.0, 30°C) [Kamimura 2017]
kcat/KM in Sphingobium sp. SYK-6: 1.4 mM-1 s-1 for syringaldehyde (recombinant enzyme, pH 7.0, 30°C) [Kamimura 2017]; 1700 mM-1 s-1 for syringaldehyde (recombinant enzyme, pH 7.0, 30°C) [Kamimura 2017]; 2100 mM-1 s-1 for Vanillin (recombinant enzyme, pH 7.0, 30°C) [Kamimura 2017]; 8800 mM-1 s-1 for Vanillin (recombinant enzyme, pH 7.0, 30°C) [Kamimura 2017]
Specific activity in Sphingobium sp. SYK-6: 0.05 µmol/min/mg (substrate coniferyl aldehyde, purified recombinant enzyme, pH 7.0, 30°C) [Kamimura 2017]; 0.13 µmol/min/mg (substrate veratraldehyde, purified recombinant enzyme, pH 7.0, 30°C) [Kamimura 2017]; 0.36 µmol/min/mg (substrate syringaldehyde, purified recombinant enzyme, pH 7.0, 30°C) [Kamimura 2017]; 0.65 µmol/min/mg (substrate m-anisaldehyde, purified recombinant enzyme, pH 7.0, 30°C) [Kamimura 2017]; 0.98 µmol/min/mg (substrate 4-hydroxybenzaldehyde, purified recombinant enzyme, pH 7.0, 30°C) [Kamimura 2017]; 1.04 µmol/min/mg (substrate salicylaldehyde, purified recombinant enzyme, pH 7.0, 30°C) [Kamimura 2017]; 1.24 µmol/min/mg (substrate protocatechualdehyde, purified recombinant enzyme, pH 7.0, 30°C) [Kamimura 2017]; 1.26 µmol/min/mg (substrate benzaldehyde, purified recombinant enzyme, pH 7.0, 30°C) [Kamimura 2017]; 1.38 µmol/min/mg (substrate veratraldehyde, purified recombinant enzyme, pH 7.0, 30°C) [Kamimura 2017]; 1.57 µmol/min/mg (substrate vanillin, purified recombinant enzyme, pH 7.0, 30°C) [Kamimura 2017]; 1.64 µmol/min/mg (substrate benzaldehyde, purified recombinant enzyme, pH 7.0, 30°C) [Kamimura 2017]; 1.68 µmol/min/mg (substrate protocatechualdehyde, purified recombinant enzyme, pH 7.0, 30°C) [Kamimura 2017]; 1.8 µmol/min/mg (substrate syringaldehyde, purified recombinant enzyme, pH 7.0, 30°C) [Kamimura 2017]; 1.8 µmol/min/mg (substrate vanillin, purified recombinant enzyme, pH 7.0, 30°C) [Kamimura 2017]; 1.9 µmol/min/mg (substrate 4-hydroxybenzaldehyde, purified recombinant enzyme, pH 7.0, 30°C) [Kamimura 2017]; 2.09 µmol/min/mg (substrate 3-hydroxybenzaldehyde, purified recombinant enzyme, pH 7.0, 30°C) [Kamimura 2017]; 2.12 µmol/min/mg (substrate coniferyl aldehyde, purified recombinant enzyme, pH 7.0, 30°C) [Kamimura 2017]; 2.12 µmol/min/mg (substrate salicylaldehyde, purified recombinant enzyme, pH 7.0, 30°C) [Kamimura 2017]; 2.22 µmol/min/mg (substrate m-anisaldehyde, purified recombinant enzyme, pH 7.0, 30°C) [Kamimura 2017]; 4.39 µmol/min/mg (substrate 3-hydroxybenzaldehyde, purified recombinant enzyme, pH 7.0, 30°C) [Kamimura 2017]
Function in Sphingobium sp. SYK-6: evolution (DesV-like ALDHs form a distinct phylogenetic cluster separated from the vanillin dehydrogenase cluster, phylogenetic analyis) [Kamimura 2017]; malfunction (disruption of desV in SYK-6 results in a significant reduction in growth on syringaldehyde and in syringaldehyde oxidation activity. A desV-ligV double mutant almost completely loses its ability to grow on syringaldehyde. Purified DesV shows similar kcat/Km values for syringaldehyde and vanillin, whereas LigV substantially prefers vanillin over syringaldehyde) [Kamimura 2017]; physiological function (enzyme DesV plays a major role in syringaldehyde catabolism) [Kamimura 2017]
Source tissue in Sphingobium sp. SYK-6: gene ligV is most highly and constitutively transcribed in the SYK-6 cells [Kamimura 2017]
Variants in Sphingobium sp. SYK-6: generation of desV disruption mutants [Kamimura 2017]
Subunits in Sphingobium sp. SYK-6: dimer (2 * 55173, recombinant enzyme, SDS-PAGE) [Kamimura 2017]; tetramer (4 * 52879, recombinant enzyme, SDS-PAGE) [Kamimura 2017]
Molecular weight in Sphingobium sp. SYK-6: 120000 Da (recombinant enzyme, gel filtration and native PAGE) [Kamimura 2017]; 220000 Da (recombinant enzyme, gel filtration and native PAGE) [Kamimura 2017]
pH optimum in Sphingobium sp. SYK-6: 10 [Kamimura 2017]
Temperature optimum in Sphingobium sp. SYK-6: 50 °C [Kamimura 2017]
Cloning in Sphingobium sp. SYK-6: gene desV or SLG_28320, DNA and amino acid sequence determination and analysis, phylogenetic analysis, recombinant expression of His-tagged enzyme in Escherichia coli strain BL21(DE3), recombinant expression of desV disruption mutants [Kamimura 2017]; gene ligV or SLG_07060, DNA and amino acid sequence determination and analysis, phylogenetic analysis, recombinant expression of His-tagged enzyme in Escherichia coli BL21(DE3) [Kamimura 2017]
Purification in Sphingobium sp. SYK-6: recombinant His-tagged enzyme from Escherichia coli strain BL21(DE3) by nickel affinity chromatography and ultrafiltration [Kamimura 2017]
Names used in Sphingobium sp. SYK-6: ALDH [Kamimura 2017]; aromatic aldehyde dehydrogenase [Kamimura 2017]; DesV [Kamimura 2017]; DesV-like ALDH [Kamimura 2017]; LigV [Kamimura 2017]; SLG_07060 [Kamimura 2017]; SLG_28320 [Kamimura 2017]; SN dehydrogenase [Kamimura 2017]; syringaldehyde dehydrogenase [Kamimura 2017]; VN dehydrogenase [Kamimura 2017]

Protein in Streptomyces sp. NL15-2K: studied in [Nishimura 2018]
Substrates and products in Streptomyces sp. NL15-2K: 4-hydroxybenzaldehyde + NAD+ + H2O -> 4-hydroxybenzoate + NADH + 2 H+ (56% activity compared to vanillin) [Nishimura 2018]; anisaldehyde + NAD+ + H2O -> anisoate + NADH + 2 H+ (15% activity compared to vanillin) [Nishimura 2018]; benzaldehyde + NAD+ + H2O -> benzoate + NADH + 2 H+ (79% activity compared to vanillin) [Nishimura 2018]; isovanillin + NAD+ + H2O -> isovanillate + NADH + 2 H+ (49% activity compared to vanillin) [Nishimura 2018]; no activity with NADP+ or syringaldehyde [Nishimura 2018]; protocatechualdehyde + NAD+ + H2O -> protocatechuate + NADH + 2 H+ (91% activity compared to vanillin) [Nishimura 2018]; salicylaldehyde + NAD+ + H2O -> salicylate + NADH + 2 H+ (48% activity compared to vanillin) [Nishimura 2018]; vanillin + NAD+ + H2O -> vanillate + NADH + 2 H+ (100% activity) [Nishimura 2018]; veratraldehyde + NAD+ + H2O -> veratrate + NADH + H+ (12% activity compared to vanillin) [Nishimura 2018]
Cofactors in Streptomyces sp. NL15-2K: NAD+ [Nishimura 2018]
Inhibitors (-) in Streptomyces sp. NL15-2K: Ag+ (complete inhibition at 1 mM) [Nishimura 2018]; Cu2+ (79% inhibition at 1 mM) [Nishimura 2018]; not affected by Co2+, Fe2+, Mg2+, Mn2+, and Fe3+ [Nishimura 2018]; Zn2+ (15% inhibition at 1 mM) [Nishimura 2018]
KM in Streptomyces sp. NL15-2K: 0.00847 mM for Vanillin (at pH 9.5 and 45°C) [Nishimura 2018]; 0.566 mM for Salicylaldehyde (at pH 9.5 and 45°C) [Nishimura 2018]; 0.647 mM for NAD+ (at pH 9.5 and 45°C) [Nishimura 2018]
kcat in Streptomyces sp. NL15-2K: 9.46 s-1 for Vanillin (at pH 9.5 and 45°C) [Nishimura 2018]; 14.91 s-1 for Salicylaldehyde (at pH 9.5 and 45°C) [Nishimura 2018]; 23.45 s-1 for NAD+ (at pH 9.5 and 45°C) [Nishimura 2018]
kcat/KM in Streptomyces sp. NL15-2K: 26 mM-1 s-1 for Salicylaldehyde (at pH 9.5 and 45°C) [Nishimura 2018]; 36 mM-1 s-1 for NAD+ (at pH 9.5 and 45°C) [Nishimura 2018]; 1110 mM-1 s-1 for Vanillin (at pH 9.5 and 45°C) [Nishimura 2018]
Subunits in Streptomyces sp. NL15-2K: homotetramer (4 * 56000, SDS-PAGE) [Nishimura 2018]; homotetramer (4 * 51705, calculated from amino acid sequence) [Nishimura 2018]
Molecular weight in Streptomyces sp. NL15-2K: 214000 Da (gel filtration) [Nishimura 2018]
pH optimum in Streptomyces sp. NL15-2K: 9.5 [Nishimura 2018]
Temperature optimum in Streptomyces sp. NL15-2K: 45 °C [Nishimura 2018]
pI in Streptomyces sp. NL15-2K: 5 (calculated from amino acid sequence) [Nishimura 2018]
pH stability in Streptomyces sp. NL15-2K: 4-11 (at all pH ranges tested, the enzyme loses more than 40% of its initial activity after storage at 4°C for 15 h, and the enzyme solution becomes clouded after storage at pH 5.0 or less) [Nishimura 2018]
Thermal stability in Streptomyces sp. NL15-2K: 20-70 °C (after 10 min at 20-70°C, the enzyme activity is retained up to 40°C but declines sharply above 45°C, and the enzyme solution incubated at 50°C becomes slightly clouded) [Nishimura 2018]
Cloning in Streptomyces sp. NL15-2K: expressed in Escherichia coli BL21(DE3) cells [Nishimura 2018]
Purification in Streptomyces sp. NL15-2K: DEAE-Sepharose column chromatography, Resource Phe column chromatography, and Mono Q column chromatography [Nishimura 2018]
Names used in Streptomyces sp. NL15-2K: VDH [Nishimura 2018]

Protein in Corynebacterium glutamicum: vdh (Q8NMB0) [Ding 2015]
Natural substrates and products in Corynebacterium glutamicum: vanillin + NAD+ + H2O -> vanillate + NADH + 2 H+ [Ding 2015]
Substrates and products in Corynebacterium glutamicum: 3,4-dihydroxybenzaldehyde + NAD+ + H2O -> 3,4-dihydroxybenzoate + NADH + 2 H+ [Ding 2015]; 4-hydroxybenzaldehyde + NAD+ + H2O -> 4-hydroxybenzoate + NADH + 2 H+ [Ding 2015]; benzaldehyde + NAD+ + H2O -> benzoate + NADH + 2 H+ [Ding 2015]; cinnamaldehyde + NAD+ + H2O -> cinnamate + NADH + 2 H+ [Ding 2015]; product dentification by mass spectroscopic analysis [Ding 2015]; o-phthaldialdehyde + NAD+ + H2O -> ? + NADH + 2 H+ [Ding 2015]; syringaldehyde + NAD+ + H2O -> syringate + NADH + H+ [Ding 2015]
Cofactors in Corynebacterium glutamicum: the enzyme can utilize NAD+ and NADP+ as coenzymes with similar efficiency and shows no obvious difference toward NAD+ and NADP+ [Ding 2015]; NAD+ [Ding 2015]; NADP+ [Ding 2015]
Function in Corynebacterium glutamicum: malfunction (the vdh deletion mutant partially loses its ability to grow on vanillin, indicating the presence of alternative VDH(s) in Corynebacterium glutamicum. When complemented with plasmid pXMJ19-vdhATCC13032, the growth ability of the mutant strain can be restored close to that of the wild type. The wild type, the DELTAvdhATCC13032 mutant and the complementary strain shows no difference when grown in p-cresol, cinnamyl aldehyde and syringaldehyde) [Ding 2015]; residues E258 and C292 are identified as the candidate conserved catalytic residues whereas N157, K180 and E199 are identified as the candidate cofactor interactive sites in VDHATCC13032, all residues are important for enzyme activity [Ding 2015]; physiological function (vanillin dehydrogenase is a crucial enzyme involved in the degradation of lignin-derived phenylpropanoids, such as vanillin, vanillate, caffeate, p-coumarate, and cinnamate) [Ding 2015]
Variants in Corynebacterium glutamicum: C292A (site-directed mutagensis, the mutant shows over 50% reduced activity compared to the wild-type enzyme. In presence of NADP+, the activity of N157A decreases to10% of the wild-type activity) [Ding 2015]; E199A (site-directed mutagensis, the mutant shows over 50% reduced activity compared to the wild-type enzyme. In presence of NADP+ the activity of E199A decreases to 78% of the wild-type activity) [Ding 2015]; E258A (site-directed mutagensis, the mutant shows over 50% reduced activity compared to the wild-type enzyme) [Ding 2015]; K180A (site-directed mutagensis, the mutant shows over 50% reduced activity compared to the wild-type enzyme. In presence of NADP+, the activity of N157A decreases to10% of the wild-type activity) [Ding 2015]; generation of a vdh deletion mutant, which partially loses its ability to grow on vanillin, indicating the presence of alternative VDH(s) in Corynebacterium glutamicum. When complemented with plasmid pXMJ19-vdhATCC13032, the growth ability of the mutant strain can be restored close to that of the wild type. The wild type, the DELTAvdhATCC13032 mutant and the complementary strain shows no difference when grown in p-cresol, cinnamyl aldehyde and syringaldehyde [Ding 2015]; N157A (site-directed mutagensis, the mutant shows over 50% reduced activity compared to the wild-type enzyme. In presence of NADP+, the activity of N157A decreases to10% of the wild-type activity) [Ding 2015]
Subunits in Corynebacterium glutamicum: VDHATCC13032 exists as tetramer, trimer and dimer [Ding 2015]; oligomer (x * 51000, SDS-PAGE) [Ding 2015]
Molecular weight in Corynebacterium glutamicum: 49500 Da (monomer, gel filtration) [Ding 2015]; 92300 Da (dimer, gel filtration) [Ding 2015]; 159000 Da (trimer, gel filtration) [Ding 2015]; 199200 Da (tetramer, gel filtration) [Ding 2015]
pH optimum in Corynebacterium glutamicum: 7 [Ding 2015]
pH range in Corynebacterium glutamicum: 3-9.5 (activity range, profile overview) [Ding 2015]
Temperature optimum in Corynebacterium glutamicum: 30 °C [Ding 2015]
Temperature range in Corynebacterium glutamicum: 5-60 °C (activity range, profile overview) [Ding 2015]
Cloning in Corynebacterium glutamicum: gene vdh, phylogenetic tree [Ding 2015]
Names used in Corynebacterium glutamicum: VDH [Ding 2015]

Protein in Amycolatopsis sp.: vdh (K9UV87) [Fleige 2013]
Substrates and products in Amycolatopsis sp.: benzaldehyde + NAD+ + H2O -> benzoate + NADH + 2 H+ (66% activity in comparison to vanillin) [Fleige 2013]; cinnamaldehyde + NAD+ + H2O -> cinnamate + NADH + 2 H+ [Fleige 2013]; coniferylaldehyde + NAD+ + H2O -> coniferic acid + NADH + 2 H+ [Fleige 2013]; vdh deletion mutant loses its ability to grow on vanillin and does not show vanillin dehydrogenase activity, 2.3fold higher vanillin concentration in vdh mutants observed when ferulic acid is provided for biotransformation in a cultivation experiment [Fleige 2013]; vanillin + NAD+ + H2O -> vanillate + NADH + 2 H+ (no enzyme activity observed in the absence of NAD+, no oxidation of vanillin detectable when NADP+ used as cofactor) [Fleige 2013]
Cofactors in Amycolatopsis sp.: NAD+ [Fleige 2013]
Specific activity in Amycolatopsis sp.: no VDH activity detectable in cells that are cultivated with gluconate as the sole carbon source [Fleige 2013]; 0.025 µmol/min/mg (crude extract, when cells are previously cultivated with vanillin as the carbon source, pH 7.1 and 30°C) [Fleige 2013]; 0.072 µmol/min/mg (purified recombinant protein, low activity due to loss of activity during purification, pH 7.1 and 30°C) [Fleige 2013]
Function in Amycolatopsis sp.: metabolism (Amycolatopsis sp. ATCC 39116 is capable of synthesizing large amounts of vanillin from the natural substrate ferulic acid) [Fleige 2013]
Molecular weight in Amycolatopsis sp.: 54000 Da (SDS-PAGE) [Fleige 2013]
pH optimum in Amycolatopsis sp.: 8 [Fleige 2013]
pH range in Amycolatopsis sp.: 5-9 [Fleige 2013]
Temperature optimum in Amycolatopsis sp.: 44 °C [Fleige 2013]
Temperature range in Amycolatopsis sp.: 15-65 °C [Fleige 2013]
Stability in Amycolatopsis sp.: after storage at 4°C for 24 h, the enzyme exhibits 86% of its former activity [Fleige 2013]
Cloning in Amycolatopsis sp.: vdh gene cloned into pET23a(+)vector heterologously expressed with C-terminal His6-tag in Escherichia coli BL21(DE3) cells [Fleige 2013]
Purification in Amycolatopsis sp.: purified to apparent electrophoretic homogeneity using His SpinTrap columns [Fleige 2013]
Application in Amycolatopsis sp.: biotechnology (Amycolatopsis sp. ATCC 39116 vdh mutant represents an optimized and industrially applicable platform for biotechnological production of natural vanillin) [Fleige 2013]
Names used in Amycolatopsis sp.: vanillin dehydrogenase [Fleige 2013]; VDH [Fleige 2013]

Protein in Micrococcus sp.: studied in [Mitsui 2010]
Substrates and products in Micrococcus sp.: 4-hydroxybenzaldehyde + NADP+ + H2O -> 4-hydroxybenzoate + NADPH + 2 H+ (77% relative activity compared to vanillin) [Mitsui 2010]; isovanillin + NADP+ + H2O -> isovanillate + NADPH + 2 H+ (285% relative activity compared to vanillin) [Mitsui 2010]; protocatechualdehyde + NADP+ + H2O -> protocatechuate + NADPH + 2 H+ (146% relative activity compared to vanillin) [Mitsui 2010]; syringaldehyde + NADP+ + H2O -> syringate + NADPH + 2 H+ (23% relative activity compared to vanillin) [Mitsui 2010]; vanillin + NADP+ + H2O -> vanillate + NADPH + 2 H+ (no activity with NAD+, strain TA1 exhibits oxidation activity specifically under alkaline conditions) [Mitsui 2010]
Inhibitors (-) in Micrococcus sp.: Ag+ (100% inhibition with 1 mM) [Mitsui 2010]; EDTA (40% inhibition by 1 mM and 45% inhibition at 5 mM) [Mitsui 2010]; Mg2+ (1.9fold increased enzyme activity with 1 mM) [Mitsui 2010]; no inhibition with 1 mM Cu2+, Fe3+, Fe2+, Zn2+, Mn2+, and Co2+ [Mitsui 2010]
KM in Micrococcus sp.: 0.007 mM for Vanillin (pH 7, temperature not specified in the publication) [Mitsui 2010]
Subunits in Micrococcus sp.: homotetramer (4 * 57000, SDS-PAGE) [Mitsui 2010]
Molecular weight in Micrococcus sp.: 57000 Da (4 * 57000, SDS-PAGE) [Mitsui 2010]; 250000 Da (gel filtration) [Mitsui 2010]
pH optimum in Micrococcus sp.: 9-10 [Mitsui 2010]
Temperature optimum in Micrococcus sp.: 30 °C [Mitsui 2010]
pH stability in Micrococcus sp.: 7-8 (30 min incubation at 30°C) [Mitsui 2010]
Thermal stability in Micrococcus sp.: 30 °C (stable up to 30 min) [Mitsui 2010]
Purification in Micrococcus sp.: by DEAE-Sepharose FF column, butyl-Sepharose column and Resource Q column chromatography [Mitsui 2010]
Names used in Micrococcus sp.: VDH [Mitsui 2010]

Protein in Burkholderia cepacia: studied in [Mitsui 2010]
Substrates and products in Burkholderia cepacia: 4-hydroxybenzaldehyde + NADP+ + H2O -> 4-hydroxybenzoate + NADPH + 2 H+ (70% relative activity compared to vanillin) [Mitsui 2010]; isovanillin + NADP+ + H2O -> isovanillate + NADPH + 2 H+ (48% relative activity compared to vanillin) [Mitsui 2010]; protocatechualdehyde + NADP+ + H2O -> protocatechuate + NADPH + 2 H+ (94% relative activity compared to vanillin) [Mitsui 2010]; syringaldehyde + NADP+ + H2O -> syringate + NADPH + 2 H+ (29% relative activity compared to vanillin) [Mitsui 2010]; vanillin + NAD+ + H2O -> vanillate + NADH + 2 H+ (higher activity with NAD+ than with NADP+, relative activity with NADP1 is approximately 10%) [Mitsui 2010]
Inhibitors (-) in Burkholderia cepacia: Ag+ (100% inhibition with 1 mM) [Mitsui 2010]; no effect of EDTA on enzyme activity; no inhibition with 1 mM Cu2+, Fe3+, Fe2+, Zn2+, Mn2+, and Co2+ [Mitsui 2010]
KM in Burkholderia cepacia: 0.004 mM for Vanillin (pH 7, temperature not specified in the publication) [Mitsui 2010]
Subunits in Burkholderia cepacia: homodimer (2 * 57000, SDS-PAGE) [Mitsui 2010]
Molecular weight in Burkholderia cepacia: 57000 Da (2 * 57000, SDS-PAGE) [Mitsui 2010]; 110000 Da (gel filtration) [Mitsui 2010]
pH optimum in Burkholderia cepacia: 9-10 [Mitsui 2010]
Temperature range in Burkholderia cepacia: 35-60 °C (high activity across a wide range of temperature) [Mitsui 2010]
pH stability in Burkholderia cepacia: 6-9 (30-min incubation at 30°C) [Mitsui 2010]
Thermal stability in Burkholderia cepacia: 35 °C (stable up to 30 min) [Mitsui 2010]
Purification in Burkholderia cepacia: by DEAE-Sepharose FF column, butyl-Sepharose column and Resource Q column chromatography [Mitsui 2010]
Names used in Burkholderia cepacia: VDH [Mitsui 2010]

Protein in Bacillus subtilis: studied in [Graf 2016]
Natural substrates and products in Bacillus subtilis: vanillin + NAD+ + H2O -> vanillate + NADH + 2 H+ [Graf 2016]
Substrates and products in Bacillus subtilis: 3,4-dihydroxybenzaldehyde + NAD+ + H2O -> 3,4-dihydroxybenzoate + NADH + 2 H+ [Graf 2016]; 3-ethoxy-4-hydroxybenzaldehyde + NAD+ + H2O -> 3-ethoxy-4-hydroxybenzoate + NADH + 2 H+ [Graf 2016]; 3-hydroxy-4-methoxybenzaldehyde + NAD+ + H2O -> 3-hydroxy-4-methoxybenzoate + NADH + 2 H+ [Graf 2016]; 3-hydroxybenzaldehyde + NAD+ + H2O -> 3-hydroxybenzoate + NADH + 2 H+ [Graf 2016]; 4-hydroxybenzaldehyde + NAD+ + H2O -> 4-hydroxybenzoate + NADH + 2 H+ [Graf 2016]; benzaldehyde + NAD+ + H2O -> benzoate + NADH + 2 H+ [Graf 2016]; 4-hydroxy-3-methoxycinnamaldehyde and cinnamaldehyde are poor substrates [Graf 2016]; salicylaldehyde + NAD+ + H2O -> salicylate + NADH + 2 H+ [Graf 2016]
Cofactors in Bacillus subtilis: NAD+ [Graf 2016]
Function in Bacillus subtilis: metabolism (in strain 3NA, ferulic acid is converted to a substance identified as 4-vinylguaiacol (2-methoxy-4-vinylphenol), and vanillin is converted to ca. 97% guaiacol and 3 % vanillyl alcohol, whereas vanillic acid is completely converted to guaiacol. Vanillin is converted to guaiacol, forming vanillic acid as an intermediate product) [Graf 2016]
Source tissue in Bacillus subtilis: cell culture (the cells of strain 3NA grow on ferulic acid, vanillin, vanillic acid, protocatechuic acid, and glucose as carbon sources, best on glucose, followed by protocatechuic acid, and low activity on the other carbon sources) [Graf 2016]
pH optimum in Bacillus subtilis: 7 [Graf 2016]
Temperature optimum in Bacillus subtilis: 37-40 °C [Graf 2016]
Thermal stability in Bacillus subtilis: 85 °C (inactivation) [Graf 2016]
Cloning in Bacillus subtilis: gene yfmT, DNA and amino acid sequence determination and analysis, recombinant overexpression of C-terminally HIs6-tagged enzyme in Escherchia coli strain JM109/pNG533.1 [Graf 2016]
Names used in Bacillus subtilis: YfmT [Graf 2016]

Protein in Candida dubliniensis: Cd36_03230 (B9W7C4) [Datta 2016]
Substrates and products in Candida dubliniensis: 4-hydroxybenzaldehyde + NAD+ + H2O -> 4-hydroxybenzoate + NADH + 2 H+ [Datta 2016]; benzaldehyde + NAD+ + H2O -> benzoate + NADH + 2 H+ [Datta 2016]; cyclohexanecarboxyaldehyde + NAD+ + H2O -> benzoate + NADH + 2 H+ [Datta 2016]; the enzyme has no detectable activity with vanillin suggesting that the annotation is incorrect. Molecular modeling of CD36-03230p demonstrates that it has an isoleucine residue (Ile156) at key position in the active site, instead of e.g. Met, further strengthening this hypothesis [Datta 2016]
Cofactors in Candida dubliniensis: structure-based multiple sequence alignment shows conserved residues at both NAD(P)+ binding and catalytic domains [Datta 2016]; NAD+ [Datta 2016]; NADP+ [Datta 2016]
KM in Candida dubliniensis: the enzyme shows positive cooperativity and substrate inhibition with some substrates. With benzaldehyde activity is observed, but the kinetic data cannot be fitted to Michaelis-Menten, cooperative or substrate inhibition kinetic models [Datta 2016]
Function in Candida dubliniensis: enzyme molecular modeling, dimeric model construction using the structure of ALDH domains of Geobacter sulfurreducens PutA, PDB ID 4NMB, for the enzyme dimer and sheep liver class 1 aldehyde dehydrogenase structure, 1BXS, as the template fo rthe tetramer. molecularmodelling of Cd36_03230p predicts that it has a similar fold to other aldehyde dehydrogenases [Datta 2016]
Subunits in Candida dubliniensis: tetramer (crosslinking and gel filtration) [Datta 2016]
Molecular weight in Candida dubliniensis: 210000 Da (crosslinking and gel filtration) [Datta 2016]
pH optimum in Candida dubliniensis: 7.3 (assay at) [Datta 2016]
Temperature optimum in Candida dubliniensis: 30 °C (assay at) [Datta 2016]
Thermal stability in Candida dubliniensis: the redox cofactor NADP+ and substrates increase the thermal stability of the protein, thermal stabilities (Tm) of Cd36_03230p in the presence of various potential substrates, overview [Datta 2016]
Cloning in Candida dubliniensis: gene CD36-03230, recombinant expression in Escherichia coli [Datta 2016]
Names used in Candida dubliniensis: CD36-03230 [Datta 2016]; Cd36-03230p [Datta 2016]

Protein in Sphingomonas paucimobilis: ligV (A2PZP3) [Masai 2007]
Substrates and products in Sphingomonas paucimobilis: benzaldehyde + NAD+ + H2O -> benzoate + NADH + H+ [Masai 2007]; coniferyl aldehyde + NAD+ + H2O -> (2E)-3-(4-hydroxy-3-methoxyphenyl)prop-2-enoic acid + NADH + H+ (activity toward coniferyl aldehyde is less than 5% of that toward vanillin) [Masai 2007]; m-anisaldehyde + NAD+ + H2O -> 3-methoxybenzoate + NADH + H+ [Masai 2007]; p-hydroxybenzaldehyde + NAD+ + H2O -> 4-hydroxybenzoate + NADH + H+ [Masai 2007]; protocatechualdehyde + NAD+ + H2O -> protocatechuate + NADH + H+ [Masai 2007]; syringaldehyde + NAD+ + H2O -> syringate + NADH + H+ (activity toward syringaldehyde is less than 5% of that toward vanillin) [Masai 2007]; vanillin + NAD+ + H2O -> vanillate + NADH + H+ (best substrate) [Masai 2007]; veratraldehyde + NAD+ + H2O -> veratrate + NADH + H+ (activity toward veratraldehyde is less than 5% of that toward vanillin) [Masai 2007]
Cofactors in Sphingomonas paucimobilis: NAD+ (prefers NAD+ to NADP+) [Masai 2007]; NADP+ [Masai 2007]
Variants in Sphingomonas paucimobilis: insertional inactivation of ligV negatively affects growth on vanillin (only 11% of the vanillin dehydrogenase activity of the wild-type strain), whereas growth on syringaldehyde, veratraldehyde and coniferyl aldehyde is almost the same as the wild-type activity. Dehydrogenase activity towards benzaldehyde, p-hydroxybenzaldehyde, protocatechualdehyde and m-anisaldehyde is decreased to 27%, 35%, 14% and 54%, respectively of the wild-type activity. Mutant retains ability to grow on ferulate [Masai 2007]
Subunits in Sphingomonas paucimobilis: x * 50301, SDS-PAGE [Masai 2007]
Molecular weight in Sphingomonas paucimobilis: 50301 Da (x * 50301, SDS-PAGE) [Masai 2007]
Cloning in Sphingomonas paucimobilis: cosmid library of SYK-6 strain transferred to Sphingomonas paucimobilis IAM12578. LigV expressed in Escherichia coli BL21(DE3) [Masai 2007]
Names used in Sphingomonas paucimobilis: LigV [Masai 2007]

Protein in Pseudomonas fluorescens: studied in [Narbad 1998, Martinez-Cuesta 2005]
Natural substrates and products in Pseudomonas fluorescens: 4-hydroxy-3-methoxybenzaldehyde + NAD+ + H2O => 4-hydroxy-3-methoxybenzoate + NADH + H+ (no reduction of vanillic acid to vanillin in crude cell extract observed, metabolism of ferulic acid to vanillic acid) [Narbad 1998]
Cofactors in Pseudomonas fluorescens: NAD+ (in absence of NAD+ only 25% oxidation of vanillin observed) [Narbad 1998]
Source tissue in Pseudomonas fluorescens: cell culture (maximal enzyme synthesis, if cells grown in ferulic acid containing medium) [Narbad 1998]; cell culture [Martinez-Cuesta 2005]
Variants in Pseudomonas fluorescens: insertional mutagenesis of the vanillin dehydrogenase gene renders the strain unable to grow on vanillin or ferulic acid [Martinez-Cuesta 2005]
Molecular weight in Pseudomonas fluorescens: 55000 Da (SDS-PAGE and Western blot) [Martinez-Cuesta 2005]
Application in Pseudomonas fluorescens: nutrition (vanillin production) [Martinez-Cuesta 2005]
Names used in Pseudomonas fluorescens: vanillin dehydrogenase [Martinez-Cuesta 2005]; VDH [Martinez-Cuesta 2005]

References:
[Narbad 1998] Narbad, A.; Gasson, M.J. Metabolism of ferulic acid via vanillin using a novel CoA-dependent pathway in a newly isolated strain of Pseudomonas fluorescens (1998), Microbiology, 144, 1397-1405.
[Martinez-Cuesta 2005] Martinez-Cuesta, M.d.; Payne, J.; Hanniffy, S.B.; Gasson, M.J.; Narbad, A. Functional analysis of the vanillin pathway in a vdh-negative mutant strain of Pseudomonas fluorescens AN103 (2005), Enzyme Microb. Technol., 37, 131-138.
[Masai 2007] Masai, E.; Yamamoto, Y.; Inoue, T.; Takamura, K.; Hara, H.; Kasai, D.; Katayama, Y.; Fukuda, M. Characterization of ligV essential for catabolism of vanillin by Sphingomonas paucimobilis SYK-6 (2007), Biosci. Biotechnol. Biochem., 71, 2487-2492.
[Fleige 2013] Fleige, C.; Hansen, G.; Kroll, J.; Steinbuechel, A. Investigation of the Amycolatopsis sp. strain ATCC 39116 vanillin dehydrogenase and its impact on the biotechnical production of vanillin (2013), Appl. Environ. Microbiol., 79, 81-90.
[Mitsui 2010] Mitsui, R.; Hirota, M.; Tsuno, T.; Tanaka, M. Purification and characterization of vanillin dehydrogenases from alkaliphile Micrococcus sp. TA1 and neutrophile Burkholderia cepacia TM1 (2010), FEMS Microbiol. Lett., 303, 41-47.
[Graf 2016] Graf, N.; Wenzel, M.; Altenbuchner, J. Identification and characterization of the vanillin dehydrogenase YfmT in Bacillus subtilis 3NA (2016), Appl. Microbiol. Biotechnol., 100, 3511-3521 .
[Datta 2016] Datta, S.; Annapure, U.; Timson, D. Characterization of Cd36-03230p, a putative vanillin dehydrogenase from Candida dubliniensis (2016), RSC Adv., 6, 99774-99780 .
[Ding 2015] Ding, W.; Si, M.; Zhang, W.; Zhang, Y.; Chen, C.; Zhang, L.; Lu, Z.; Chen, S.; Shen, X. Functional characterization of a vanillin dehydrogenase in Corynebacterium glutamicum (2015), Sci. Rep., 5, 8044 .
[Kamimura 2017] Kamimura, N.; Goto, T.; Takahashi, K.; Kasai, D.; Otsuka, Y.; Nakamura, M.; Katayama, Y.; Fukuda, M.; Masai, E. A bacterial aromatic aldehyde dehydrogenase critical for the efficient catabolism of syringaldehyde (2017), Sci. Rep., 7, 44422 .
[Nishimura 2018] Nishimura, M.; Kawakami, S.; Otsuka, H. Molecular cloning and characterization of vanillin dehydrogenase from Streptomyces sp. NL15-2K (2018), BMC Microbiol., 18, 154 .